Curated chemical-gene interactions, Comparative Toxicogenomics Database
Organism: Rattus norvegicus

Effects on cell and tissue processes:
- [Sodium Fluoride affects metabolic process] which results in decreased abundance of the compound, in Serum (PMID 34089294)

Compound: triphenylphosphine oxide (MeSH C063888)
